MNXR201307: quercetin 3-O-glucoside glucohydrolase

Reaction: beta-D-glucose (MNXM1364060) + quercetin (MNXM620) = quercetin 3-O-beta-D-glucoside (MNXM731494) + H2O (WATER)
Mass and charge balanced.
Compounds:
- beta-D-glucose (MNXM1364060; chebi:15903), C6H12O6, charge 0, SMILES OC[C@H]1O[C@@H](O)[C@H](O)[C@@H](O)[C@@H]1O
- quercetin (MNXM620; chebi:57694), C15H9O7, charge -1, SMILES O=C1C(O)=C(C2=CC(O)=C(O)C=C2)OC2=C1C(O)=CC([O-])=C2
- quercetin 3-O-beta-D-glucoside (MNXM731494; chebi:144437), C21H19O12, charge -1, SMILES O=C1C(O[C@@H]2O[C@H](CO)[C@@H](O)[C@H](O)[C@H]2O)=C(C2=CC(O)=C(O)C=C2)OC2=C1C(O)=CC([O-])=C2
- H2O (WATER; mnx:WATER), H2O, charge 0, SMILES [H]O[H]
EC numbers: 3.2.1.21 (beta-glucosidase)

The same reaction in each source database:
- KEGG R13065 (quercetin 3-O-glucoside glucohydrolase): Isoquercitrin + H2O <=> Quercetin + beta-D-Glucose
- Rhea 69655: quercetin 3-O-beta-D-glucoside + H2O = quercetin + beta-D-glucose
